# Cow milk Drug Metabolism (SMP0128405)

Organism: Homo sapiens
Category: Metabolic

## Compounds and other labels in the diagram
Amino acids; Protein